Curated chemical-gene interactions, Comparative Toxicogenomics Database
Organism: Rattus norvegicus

The compound results in increased expression of mRNA:
- Por (PMID 15089088)

The compound results in decreased expression of protein:
- Prl (PMID 1629511)

The compound results in decreased expression of mRNA:
- Tsc22d1 (PMID 15089088)

Compound: bemitradine (MeSH C059265)
